MetaCyc pathway: anthocyanin biosynthesis

4 reactions in ModelSEED biochemistry, ordered through shared intermediates.

1. rxn17500 | UDP-glucose:anthocyanidin/flavonol 3-O-glucosyltransferase | Anthocyanidins + UDP-GLUCOSE <=> UDP + H+ + ANTHOCYANIDIN-3-O-D-GLUCOSIDE | EC 2.4.1.115
2. rxn48203 | unnamed reaction | O2 + 2-Oxoglutarate + CPD-11512 <=> H2O + CO2 + Succinate + CPD-19723
3. rxn45950 | unnamed reaction | CPD-19723 <=> H2O + 3-OH-Anthocyanidins
4. rxn46598 | unnamed reaction | UDP-glucose + 3-OH-Anthocyanidins <=> UDP + Anthocyanidin-3-O-beta-D-glucosides

Classes: Anthocyanin Biosynthesis; Flavonoid Biosynthesis; Phenylpropanoid Derivative Biosynthesis; Secondary Metabolite Biosynthesis